1-nonanol
Uraba lugens, Comparative Toxicogenomics Database, MeSH C014713

Effects on cell and tissue processes:
- [1-nonanol results in increased sensory perception of chemical stimulus] which results in increased positive regulation of neuronal action potential, in Sensilla, Olfactory Receptor Neurons (PMID 25937382)
- 1-nonanol results in increased sensory perception of chemical stimulus, in Sensilla, Olfactory Receptor Neurons (PMID 25937382)
